Ligand: FPL64176
Type: synthetic organic

Targets:
1. Cav1.1 [CACNA1S] (activator; pEC50 7.8; human)
2. Cav1.2 [CACNA1C] (activator, non-selective; human; PMID 12842134, 22353878)
3. Cav1.3 [CACNA1D] (activator, non-selective; pEC50 7.8; human)